Data on one enzyme class from the literature (BRENDA)
Reaction: S-adenosyl-L-methionine + adenine1408 in 16S rRNA = S-adenosyl-L-homocysteine + N1-methyladenine1408 in 16S rRNA
Cofactors in Streptoalloteichus tenebrarius: S-adenosyl-L-methionine [Macmaster 2010]
Variants in Streptoalloteichus tenebrarius: D30A (mutant protein is tested for its ability to support bacterial growth in the presence of kanamycin. Proposed function SAM-binding: mutant highly affected) [Macmaster 2010]; D55A (mutant protein is tested for its ability to support bacterial growth in the presence of kanamycin. Proposed function SAM-binding: mutant highly affected) [Macmaster 2010]; E88A (mutant protein is tested for its ability to support bacterial growth in the presence of kanamycin. Proposed function RNA/30S binding: mutant moderately affected) [Macmaster 2010]; K174A (mutant protein is tested for its ability to support bacterial growth in the presence of kanamycin. Proposed function RNA/30S binding: no difference to wild-type) [Macmaster 2010]; K37A (mutant protein is tested for its ability to support bacterial growth in the presence of kanamycin. Proposed function RNA/30S binding: mutant highly affected) [Macmaster 2010]; K58A (mutant protein is tested for its ability to support bacterial growth in the presence of kanamycin. Proposed function RNA/30S binding: mutant slightly affected) [Macmaster 2010]; K63A (mutant protein is tested for its ability to support bacterial growth in the presence of kanamycin. Proposed function RNA/30S binding: mutant slightly affected) [Macmaster 2010]; K67A (mutant protein is tested for its ability to support bacterial growth in the presence of kanamycin. Proposed function RNA/30S binding: mutant moderately affected) [Macmaster 2010]; K71A (mutant protein is tested for its ability to support bacterial growth in the presence of kanamycin. Proposed function RNA/30S binding: mutant moderately affected) [Macmaster 2010]; K74A (mutant protein is tested for its ability to support bacterial growth in the presence of kanamycin. Proposed function RNA/30S binding: mutant moderately affected) [Macmaster 2010]; N138A (mutant protein is tested for its ability to support bacterial growth in the presence of kanamycin. Proposed function A1408 Positioning/catalysis: mutant highly affected) [Macmaster 2010]; R179A (mutant protein is tested for its ability to support bacterial growth in the presence of kanamycin. Proposed function RNA/30S binding: mutant moderately affected) [Macmaster 2010]; R195A (mutant protein is tested for its ability to support bacterial growth in the presence of kanamycin. Proposed function RNA/30S binding: mutant moderately affected) [Macmaster 2010]; R196A (mutant protein is tested for its ability to support bacterial growth in the presence of kanamycin. Proposed function RNA/30S binding: mutant highly affected) [Macmaster 2010]
Variants in Streptoalloteichus tenebrarius: R201A (mutant protein is tested for its ability to support bacterial growth in the presence of kanamycin. Proposed function RNA/30S binding: mutant highly affected) [Macmaster 2010]; R203A (mutant protein is tested for its ability to support bacterial growth in the presence of kanamycin. Proposed function RNA/30S binding: mutant slightly affected) [Macmaster 2010]; R60A (mutant protein is tested for its ability to support bacterial growth in the presence of kanamycin. Proposed function RNA/30S binding: mutant slightly affected) [Macmaster 2010]; R8A (mutant protein is tested for its ability to support bacterial growth in the presence of kanamycin. Proposed function RNA/30S binding: mutant moderately affected) [Macmaster 2010]; S107A (mutant protein is tested for its ability to support bacterial growth in the presence of kanamycin. Proposed function RNA/30S binding: mutant slightly affected) [Macmaster 2010]; T191A (mutant protein is tested for its ability to support bacterial growth in the presence of kanamycin. Proposed function SAM-binding: mutant highly affected) [Macmaster 2010]; W105A (mutant protein is tested for its ability to support bacterial growth in the presence of kanamycin. Proposed function A1408 Positioning/catalysis: mutant highly affected) [Macmaster 2010]; W105F (mutant protein is tested for its ability to support bacterial growth in the presence of kanamycin. Proposed function A1408 Positioning/catalysis: mutant highly affected) [Macmaster 2010]; W193A (mutant protein is tested for its ability to support bacterial growth in the presence of kanamycin. Proposed function A1408 Positioning/catalysis: mutant highly affected) [Macmaster 2010]; W193F (mutant protein is tested for its ability to support bacterial growth in the presence of kanamycin. Proposed function A1408 Positioning/catalysis: mutant highly affected) [Macmaster 2010]
Crystal structure in Streptoalloteichus tenebrarius: high-resolution crystal structures of KamB from Streptoalloteichus tenebrarius is determined at 1.69 A [Macmaster 2010]
Cloning in Streptoalloteichus tenebrarius: expression in Escherichia coli under the control of the lpp promoter [Holmes 2007]; expressed in Escherichia coli [Macmaster 2010]
Natural substrates and products in Escherichia coli: S-adenosyl-L-methionine + adenosine1408 in 16S rRNA -> S-adenosyl-L-homocysteine + N1-methyladenosine1408 in 16S rRNA (the enzyme provides a panaminoglycoside-resistant nature through interference with the binding of aminoglycosides toward the A site of 16S rRNA through N-1 methylation at position A1408) [Wachino 2007]; S-adenosyl-L-methionine + adenine1408 in 16S rRNA -> S-adenosyl-L-homocysteine + N1-methyladenine1408 in 16S rRNA [Zelinskaya 2015, Dunkle 2014]
Substrates and products in Escherichia coli: S-adenosyl-L-methionine + adenine1408 in 16S rRNA -> S-adenosyl-L-homocysteine + N1-methyladenine1408 in 16S rRNA (NpmA is an adenine N-1 methyltransferase specific for the A1408 position at the A site of 16S rRNA) [Wachino 2007]; the enzyme possesses also methylates 30S subunits with guanine1408 [Zelinskaya 2015]; sinefungin + adenine1408 in 16S rRNA -> ? [Dunkle 2014]
Cofactors in Escherichia coli: S-adenosyl-L-methionine [Macmaster 2010]
Function in Escherichia coli: physiological function (the introduction of a recombinant plasmid carrying npmA confers on Escherichia coli consistent resistance to both 4,6-disubstituted 2-deoxystreptamines, such as amikacin and gentamicin, and 4,5-disubstituted 2-deoxystreptamines, including neomycin and ribostamycin. The enzyme provides a panaminoglycoside-resistant nature through interference with the binding of aminoglycosides toward the A site of 16S rRNA through N1-methylation at position A1408) [Wachino 2007]; physiological function (NpmA confers resistance to aminoglycosides. Structure of the bacterial ribosomal decoding A site with an A1408m1A antibiotic-resistance mutation both in the presence and absence of aminoglycosides shows that G418 and paromomycin both possessing a 6'-OH group specifically bind to the mutant A site and disturb its function as a molecular switch in the decoding process. Binding of gentamicin with a 6'-NH3+ group to the mutant A site cannot be observed. Adenine 1408 may change ist conformation during the N1-methylation reaction by NpmA) [Kanazawa 2017]
Variants in Escherichia coli: E146A (functionally compromised mutant) [Dunkle 2014]; E184C (introduction of a residue displaying high modification efficiency with other Cys-reactive reagents for fluorescence assays. Mutant binds to 30S and dissociates upon addition of SAM) [Vinal 2017]; E188C (introduction of a residue displaying high modification efficiency with other Cys-reactive reagents for fluorescence assays. Mutant binds to 30S but fails to dissociate upon addition of SAM) [Vinal 2017]; K131C (introduction of a residue displaying high modification efficiency with other Cys-reactive reagents for fluorescence assays. Mutation blocks 30S-NpmA interaction) [Vinal 2017]; S89C (introduction of a residue displaying high modification efficiency with other Cys-reactive reagents for fluorescence assays. Mutant binds to 30S but fails to dissociate upon addition of SAM) [Vinal 2017]
pH optimum in Escherichia coli: 7.5 (assay at) [Wachino 2007]
Temperature optimum in Escherichia coli: 35 °C (assay at) [Wachino 2007]
Crystal structure in Escherichia coli: high-resolution crystal structures of NpmA from Escherichia coli is determined at 1.69 A [Macmaster 2010]; in complex with the 30S ribosome subunit and sinefungin [Dunkle 2014]; electrostatic interactions made by the NpmA beta2/3 linker collectively are critical for docking of NpmA on a conserved 16S rRNA tertiary surface. Other NpmA regions (beta5/beta6 and beta6/beta7 linkers) contain several residues critical for optimal positioning of A1408 but are largely dispensable for 30S binding. In a model for NpmA action, 30S binding and adoption of a catalytically competent state are distinct: docking on 16S rRNA via the beta2/3 linker necessarily precedes functionally critical 30S substrate-driven conformational changes elsewhere in NpmA [Vinal 2017]; H/D exchange mass spectrometry of apo NpmA in the presence and absence of SAM/SAH. Ligand binding results in time-dependent differences in deuterium exchange not only at the ligand-binding pocket (residues D25-D55 and A86-E112) but also in distal regions (F62-F82 and Y113-S144) of NpmA [Husain 2016]
Cloning in Escherichia coli: expressed in Escherichia coli [Macmaster 2010]; expressed in Escherichia coli BL21(DE3) cells [Dunkle 2014]
Purification in Escherichia coli: His-tagged NpmA [Wachino 2007]
Application in Escherichia coli: analysis (development of a fluorescence-based binding assay for 30S-NpmA interaction) [Vinal 2017]
Natural substrates and products in Catenulispora acidiphila: S-adenosyl-L-methionine + adenine1408 in 16S rRNA -> S-adenosyl-L-homocysteine + N1-methyladenine1408 in 16S rRNA [Witek 2014, Witek 2016]
Variants in Catenulispora acidiphila: D21A (the mutant shows reduced binding affinity with S-adenosyl-L-methionine compared to the wild type enzyme) [Witek 2016]; D36A (inactive) [Witek 2016]; D61A (inactive) [Witek 2016]; E94A (the mutant shows reduced binding affinity with S-adenosyl-L-methionine compared to the wild type enzyme) [Witek 2016]; K115A (the mutant shows reduced binding affinity with S-adenosyl-L-methionine compared to the wild type enzyme) [Witek 2016]; R43A/R73A (the mutant shows reduced binding affinity with S-adenosyl-L-methionine compared to the wild type enzyme) [Witek 2016]; R66A (the mutant shows reduced binding affinity with S-adenosyl-L-methionine compared to the wild type enzyme) [Witek 2016]; S201A (the mutant shows increased binding affinity with S-adenosyl-L-methionine compared to the wild type enzyme) [Witek 2016]; S202A (the mutant shows reduced binding affinity with S-adenosyl-L-methionine compared to the wild type enzyme) [Witek 2016]; W113A (the mutant shows reduced binding affinity with S-adenosyl-L-methionine compared to the wild type enzyme) [Witek 2016]; W113F (the mutant shows increased binding affinity with S-adenosyl-L-methionine compared to the wild type enzyme) [Witek 2016]; W203A (the mutant shows increased binding affinity with S-adenosyl-L-methionine compared to the wild type enzyme) [Witek 2016]; W203F (the mutant shows reduced binding affinity with S-adenosyl-L-methionine compared to the wild type enzyme) [Witek 2016]
Subunits in Catenulispora acidiphila: x * 30000, SDS-PAGE [Witek 2014]; x * 28600, full-length protein, SDS-PAGE [Witek 2016]
Molecular weight in Catenulispora acidiphila: 30000 Da (x * 30000, SDS-PAGE) [Witek 2014]; 28600 Da (x * 28600, full-length protein, SDS-PAGE) [Witek 2016]
Crystal structure in Catenulispora acidiphila: hanging drop vapor diffusion method, using 0.03 M Bis-Tris (pH 5.5) and 25.5% (w/v) polyethylene glycol 3350 [Witek 2016]
Cloning in Catenulispora acidiphila: expressed in Escherichia coli BL21(DE3) cells [Witek 2014, Witek 2016]
Substrates and products in Sorangium cellulosum: enzyme has low affinity for cosubstrate S-adenosylmethionine [Savic 2015]; S-adenosyl-L-methionine + adenine1408 in 16S rRNA -> S-adenosyl-L-homocysteine + N1-methyladenine1408 in 16S rRNA [Savic 2015]
Inhibitors (-) in Sorangium cellulosum: not inhibitory: S-adenosylhomocysteine in up to 1000fold excess over S-adenosylmethionine [Savic 2015]
Function in Sorangium cellulosum: physiological function (expression in Escherichia coli provides high-level resistance to kanamycin and apramycin but not to gentamicin) [Savic 2015]
Variants in Sorangium cellulosum: F144A (mutation does not affect enzyme activity) [Savic 2015]; R204A (mutation does not affect enzyme activity) [Savic 2015]; R205A (mutation does not affect enzyme activity) [Savic 2015]; R207A (loss of activity) [Savic 2015]; W107A (loss of activity) [Savic 2015]; W107A/F144A (loss of activity) [Savic 2015]; W107F (mutant enzyme has a kanamycin MIC indistinguishable from that of wild-type Kmr) [Savic 2015]; W107F/F144A (loss of activity) [Savic 2015]
Crystal structure in Sorangium cellulosum: apo-enzyme, to 1.8 A resolution, by molecular replacement. Kmr possesses a canonical S-adenosylmethionine binding pocket but with reduced sensitivity to mutation [Savic 2015]
Cloning in Sorangium cellulosum: expression in Escherichia coli [Savic 2015]
Natural substrates and products in Candidatus Arthromitus sp. SFB-mouse / Thermomonospora curvata / uncultured bacterium: S-adenosyl-L-methionine + adenine1408 in 16S rRNA -> S-adenosyl-L-homocysteine + N1-methyladenine1408 in 16S rRNA [Witek 2014]
Subunits in Candidatus Arthromitus sp. SFB-mouse / Thermomonospora curvata / uncultured bacterium: x * 30000, SDS-PAGE [Witek 2014]
Molecular weight in Candidatus Arthromitus sp. SFB-mouse / Thermomonospora curvata / uncultured bacterium: 30000 Da (x * 30000, SDS-PAGE) [Witek 2014]
Cloning in Candidatus Arthromitus sp. SFB-mouse / Thermomonospora curvata / uncultured bacterium: expressed in Escherichia coli BL21(DE3) cells [Witek 2014]
Function in Streptoalloteichus hindustanus: physiological function (microorganisms that produce aminoglycosides have developed a special mechanism of high level resistance by posttranscriptional methylation of 16S rRNA in the aminoglycoside binding site. N1-methylation of A1408 confers resistance to kanamycin, tobramycin, sisomycin and apramycin, but not to gentamycin. The M1A1408 methylation is carried out by methyltransferases from the Kam family) [Koscinski 2007]
Molecular weight in Streptoalloteichus hindustanus: gene sequence is used for protein structure prediction, model of ShKamB [Koscinski 2007]
Natural substrates and products in Streptomyces tenjimariensis: S-adenosyl-L-methionine + adenine1408 in 16S rRNA -> S-adenosyl-L-homocysteine + N1-methyladenine1408 in 16S rRNA (resistance to kanamycin plus apramycin results from conversion of residue adenine1408 to 1-methyladenine) [Beauclerk 1987]
Substrates and products in Streptomyces tenjimariensis: S-adenosyl-L-methionine + adenine1408 in 16S rRNA -> S-adenosyl-L-homocysteine + N1-methyladenine1408 in 16S rRNA (precise location of methylation site) [Beauclerk 1987]
Function in Streptomyces tenjimariensis: physiological function (resistance to kanamycin plus apramycin results from conversion of residue adenine1408 to 1-methyladenine) [Beauclerk 1987]
Natural substrates and products in Escherichia coli ARS3: S-adenosyl-L-methionine + adenine1408 in 16S rRNA -> S-adenosyl-L-homocysteine + N1-methyladenine1408 in 16S rRNA [Dunkle 2014]
Substrates and products in Escherichia coli ARS3: sinefungin + adenine1408 in 16S rRNA -> ? [Dunkle 2014]
Natural substrates and products in Catenulispora acidiphila DSM 44928 / Thermomonospora curvata DSM 43183: S-adenosyl-L-methionine + adenine1408 in 16S rRNA -> S-adenosyl-L-homocysteine + N1-methyladenine1408 in 16S rRNA [Witek 2014]

Enzyme: EC 2.1.1.180: 16S rRNA (adenine1408-N1)-methyltransferase.
Class: Transferases > Transferring one-carbon groups > Methyltransferases
Synonyms: 16S rRNA (m1A1408) methyltransferase, 16S rRNA m1A1408 methyltransferase, 16S rRNA:m(1)A1408 methyltransferase, A1408 16S rRNA methyltransferase, KAM, KamB, kanamycin-apramycin resistance methylase, m1A1408, NpmA, plasmid-mediated 16S rRNA methyltransferase A, ShKam
Protein in Streptoalloteichus tenebrarius: kamB (P25920) [Holmes 2007]; A8G927 [Macmaster 2010]
Names used in Streptoalloteichus tenebrarius: KamB [Holmes 2007, Macmaster 2010]; A1408 16S rRNA methyltransferase [Macmaster 2010]
Protein in Escherichia coli: npmA (A8C927) [Wachino 2007, Zelinskaya 2015, Dunkle 2014, Vinal 2017, Kanazawa 2017, Husain 2016]; studied in [Macmaster 2010]
Names used in Escherichia coli: 16S rRNA m1A1408 methyltransferase [Wachino 2007]; NpmA (plasmid-mediated 16S rRNA methyltransferase) [Wachino 2007]; A1408 16S rRNA methyltransferase [Macmaster 2010]; NpmA [Macmaster 2010, Zelinskaya 2015, Dunkle 2014]; plasmid-mediated 16S rRNA methyltransferase A [Dunkle 2014]; Npm [Husain 2016]
Protein in Catenulispora acidiphila: studied in [Witek 2014, Witek 2016]
Names used in Catenulispora acidiphila: 16S rRNA (m1A1408) methyltransferase [Witek 2014, Witek 2016]; KAM [Witek 2014, Witek 2016]; m1A1408 [Witek 2014]
Protein in Sorangium cellulosum: kmr (B2L3G9) [Savic 2015]
Names used in Sorangium cellulosum: Kmr [Savic 2015]
Protein in Candidatus Arthromitus sp. SFB-mouse / Thermomonospora curvata / uncultured bacterium: studied in [Witek 2014]
Names used in Candidatus Arthromitus sp. SFB-mouse / Thermomonospora curvata / uncultured bacterium: 16S rRNA (m1A1408) methyltransferase [Witek 2014]; KAM [Witek 2014]; m1A1408 [Witek 2014]
Protein in Streptoalloteichus hindustanus: kamB (Q2MEY3) [Koscinski 2007]
Names used in Streptoalloteichus hindustanus: 16S rRNA:m(1)A1408 methyltransferase [Koscinski 2007]; KamB [Koscinski 2007]; ShKam [Koscinski 2007]
Protein in Streptomyces tenjimariensis: studied in [Beauclerk 1987]
Names used in Streptomyces tenjimariensis: kanamycin-apramycin resistance methylase [Beauclerk 1987]
Protein in Escherichia coli ARS3: npmA (A8C927) [Dunkle 2014]
Protein in Catenulispora acidiphila DSM 44928 / Thermomonospora curvata DSM 43183: studied in [Witek 2014]

References:
[Wachino 2007] Wachino, J.; Shibayama, K.; Kurokawa, H.; Kimura, K.; Yamane, K.; Suzuki, S.; Shibata, N.; Ike, Y.; Arakawa, Y. Novel plasmid-mediated 16S rRNA m1A1408 methyltransferase, NpmA, found in a clinically isolated Escherichia coli strain resistant to structurally diverse aminoglycosides (2007), Antimicrob. Agents Chemother., 51, 4401-4409.
[Koscinski 2007] Koscinski, L.; Feder, M.; Bujnicki, J.M. Identification of a missing sequence and functionally important residues of 16S rRNA:m(1)A1408 methyltransferase KamB that causes bacterial resistance to aminoglycoside antibiotics (2007), Cell Cycle, 6, 1268-1271.
[Holmes 2007] Holmes, D.J.; Drocourt, D.; Tiraby, G.; Cundliffe, E. Cloning of an aminoglycoside-resistance-encoding gene, kamC, from Saccharopolyspora hirsuta: comparison with kamB from Streptomyces tenebrarius (2007), Gene, 102, 19-26.
[Beauclerk 1987] Beauclerk, A.A.; Cundliffe, E. Sites of action of two ribosomal RNA methylases responsible for resistance to aminoglycosides (1987), J. Mol. Biol., 193, 661-671.
[Macmaster 2010] Macmaster, R.; Zelinskaya, N.; Savic, M.; Rankin, C.R.; Conn, G.L. Structural insights into the function of aminoglycoside-resistance A1408 16S rRNA methyltransferases from antibiotic-producing and human pathogenic bacteria (2010), Nucleic Acids Res., 38, 7791-7799.
[Zelinskaya 2015] Zelinskaya, N.; Witek, M.A.; Conn, G.L. The pathogen-derived aminoglycoside resistance 16S rRNA methyltransferase NpmA possesses dual m1A1408/m1G1408 specificity (2015), Antimicrob. Agents Chemother., 59, 7862-7865.
[Witek 2014] Witek, M.A.; Conn, G.L. Expansion of the aminoglycoside-resistance 16S rRNA (m1A1408) methyltransferase family: expression and functional characterization of four hypothetical enzymes of diverse bacterial origin (2014), Biochim. Biophys. Acta, 1844, 1648-1655.
[Witek 2016] Witek, M.A.; Conn, G.L. Functional dichotomy in the 16S rRNA (m1A1408) methyltransferase family and control of catalytic activity via a novel tryptophan mediated loop reorganization (2016), Nucleic Acids Res., 44, 342-353.
[Dunkle 2014] Dunkle, J.A.; Vinal, K.; Desai, P.M.; Zelinskaya, N.; Savic, M.; West, D.M.; Conn, G.L.; Dunham, C.M. Molecular recognition and modification of the 30S ribosome by the aminoglycoside-resistance methyltransferase NpmA (2014), Proc. Natl. Acad. Sci. USA, 111, 6275-6280.
[Savic 2015] Savic, M.; Sunita, S.; Zelinskaya, N.; Desai, P.M.; Macmaster, R.; Vinal, K.; Conn, G.L. 30S Subunit-dependent activation of the Sorangium cellulosum So ce56 aminoglycoside resistance-conferring 16S rRNA methyltransferase Kmr (2015), Antimicrob. Agents Chemother., 59, 2807-2816 .
[Vinal 2017] Vinal, K.; Conn, G. Substrate recognition and modification by a pathogen-associated aminoglycoside resistance 16S rRNA methyltransferase (2017), Antimicrob. Agents Chemother., 61, e00077 .
[Kanazawa 2017] Kanazawa, H.; Baba, F.; Koganei, M.; Kondo, J. A structural basis for the antibiotic resistance conferred by an N1-methylation of A1408 in 16S rRNA (2017), Nucleic Acids Res., 45, 12529-12535 .
[Husain 2016] Husain, N.; Tulsian, N.K.; Chien, W.L.; Suresh, S.; Anand, G.S.; Sivaraman, J. Ligand-mediated changes in conformational dynamics of NpmA implications for ribosomal interactions (2016), Sci. Rep., 6, 37061 .